# SH3GLB2
Organism: Homo sapiens
Identifier: Q9NR46
Protein name: Endophilin-B2

Regulation collected from pathway and interaction resources:
Binding partners, no direction known: CCDC158 [HPRD, SPIKE; PMID 16189514]; FKBP4 [SPIKE; PMID 20562859]; MAGEA1 [HPRD, IntAct, SPIKE; PMID 16189514, 27107012]; PA2G4 [SPIKE; PMID 20562859]; PGK1 [SPIKE; PMID 20562859]; SH3GLB1 [HINT, HPRD, HuRI, IntAct, Lit-BM-17; PMID 11161816, 20562859, 30217970, 33961781, 35271311, 23414517, 25416956, 27107012, 32296183, 32814053]; SH3GLB2 [HINT, IntAct; PMID 11161816, 20562859, 27107012]; SH3KBP1 [HINT, Lit-BM-17; PMID 11894095, 11894096]; UBA5 [SPIKE; PMID 20562859]

Intercellular roles and location: intracellular